Relations of Homo sapiens RNA5SP265 in Comparative Toxicogenomics Database, through Pathway Commons

RNA5SP265 is affected by sodium arsenite [PMID 25879800].